Curated chemical-gene interactions, Comparative Toxicogenomics Database (part 65 of 72)
Organism: Homo sapiens

- [Vehicle Emissions results in increased abundance of the compound] which results in decreased expression of ZNF687 mRNA (PMID 36877189)
- [Gasoline results in increased abundance of [the compound co-treated with Polycyclic Aromatic Hydrocarbons]] which results in increased expression of ZNF69 mRNA (PMID 29432896)
- [Air Pollutants results in increased abundance of the compound] which results in decreased expression of ZNF691 mRNA (PMID 37586242)
- [Air Pollutants results in increased abundance of the compound] which results in increased expression of ZNF692 mRNA (PMID 37586242)
- [Air Pollutants results in increased abundance of the compound analog] which results in increased expression of ZNF697 mRNA (PMID 38156290)
- [Air Pollutants results in increased abundance of the compound] which results in increased expression of ZNF697 mRNA (PMID 38156290)
- [Air Pollutants results in increased abundance of the compound] which results in increased expression of ZNF699 mRNA (PMID 38156290)
- [Air Pollutants results in increased abundance of the compound] which results in decreased expression of ZNF700 mRNA (PMID 37586242)
- [Air Pollutants results in increased abundance of the compound] which results in decreased expression of ZNF702P mRNA (PMID 37586242)
- [Air Pollutants results in increased abundance of the compound] which results in decreased expression of ZNF704 mRNA (PMID 38156290)
- [Air Pollutants results in increased abundance of the compound] which results in decreased expression of ZNF706 mRNA (PMID 37586242)
- 2-methyl-2H-pyrazole-3-carboxylic acid (2-methyl-4-o-tolylazophenyl)amide inhibits the reaction [the compound results in decreased expression of ZNF714 mRNA] (PMID 28655636)
- [Air Pollutants results in increased abundance of the compound] which results in decreased expression of ZNF750 mRNA (PMID 38156290)
- [Air Pollutants results in increased abundance of the compound] which results in decreased expression of ZNF764 mRNA (PMID 37586242)
- [Air Pollutants results in increased abundance of the compound] which results in decreased expression of ZNF765 mRNA (PMID 37586242)
- [Air Pollutants results in increased abundance of the compound] which results in increased expression of ZNF768 mRNA (PMID 38156290)
- [Air Pollutants results in increased abundance of the compound] which results in increased expression of ZNF770 mRNA (PMID 38156290)
- [Air Pollutants results in increased abundance of the compound] which results in decreased expression of ZNF776 mRNA (PMID 37586242)
- [Vehicle Emissions results in increased abundance of the compound] which results in increased expression of ZNF780A mRNA (PMID 36877189)
- [Air Pollutants results in increased abundance of the compound] which results in increased expression of ZNF783 mRNA (PMID 38156290)
- [Air Pollutants results in increased abundance of the compound] which results in increased expression of ZNF787 mRNA (PMID 37586242)
- [Air Pollutants results in increased abundance of the compound] which results in increased expression of ZNF79 mRNA (PMID 38156290)
- [Air Pollutants results in increased abundance of the compound] which results in decreased expression of ZNF791 mRNA (PMID 37586242)
- [Air Pollutants results in increased abundance of the compound] which results in decreased expression of ZNF804A mRNA (PMID 37586242)
- [Air Pollutants results in increased abundance of the compound] which results in increased expression of ZNF805 mRNA (PMID 38156290)
- [Air Pollutants results in increased abundance of the compound] which results in increased expression of ZNF808 mRNA (PMID 37586242)
- [Vehicle Emissions results in increased abundance of the compound] which results in decreased expression of ZNF821 mRNA (PMID 36877189)
- [Air Pollutants results in increased abundance of the compound] which results in decreased expression of ZNF823 mRNA (PMID 37586242)
- [Vehicle Emissions results in increased abundance of the compound] which results in decreased expression of ZNF827 mRNA (PMID 36877189)
- [Air Pollutants results in increased abundance of the compound] which results in increased expression of ZNF83 mRNA (PMID 35653832)
- [Air Pollutants results in increased abundance of the compound] which results in increased expression of ZNF835 mRNA (PMID 37586242)
- [Air Pollutants results in increased abundance of the compound] which results in increased expression of ZNF837 mRNA (PMID 37586242)
- [Vehicle Emissions results in increased abundance of the compound] which results in increased expression of ZNF837 mRNA (PMID 36877189)
- [Air Pollutants results in increased abundance of the compound] which results in increased expression of ZNF844 mRNA (PMID 38156290)
- [Air Pollutants results in increased abundance of the compound] which results in decreased expression of ZNF850 mRNA (PMID 37586242)
- [Air Pollutants results in increased abundance of the compound] which results in increased expression of ZNF852 mRNA (PMID 37586242)
- [Air Pollutants results in increased abundance of the compound analog] which results in increased expression of ZNF853 mRNA (PMID 38156290)
- [Air Pollutants results in increased abundance of the compound] which results in increased expression of ZNF853 mRNA (PMID 38156290)
- [Air Pollutants results in increased abundance of the compound] which results in decreased expression of ZNF879 mRNA (PMID 37586242)
- [Air Pollutants results in increased abundance of the compound] which results in decreased expression of ZNF8-DT mRNA (PMID 38156290)
- [[Gasoline co-treated with 1-Butanol] results in increased abundance of [the compound co-treated with Polycyclic Aromatic Hydrocarbons]] which results in decreased expression of ZNF93 mRNA (PMID 29432896)
- [Gasoline results in increased abundance of [the compound co-treated with Polycyclic Aromatic Hydrocarbons]] which results in decreased expression of ZNF93 mRNA (PMID 29432896)
- 2-methyl-2H-pyrazole-3-carboxylic acid (2-methyl-4-o-tolylazophenyl)amide inhibits the reaction [the compound results in decreased expression of ZNG1E mRNA] (PMID 28655636)
- [Air Pollutants results in increased abundance of the compound] which results in decreased expression of ZNHIT6 mRNA (PMID 37586242)
- [Air Pollutants results in increased abundance of the compound] which results in increased expression of ZNNT1 mRNA (PMID 38156290)
- [Air Pollutants results in increased abundance of the compound] which results in increased expression of ZNRD2-DT mRNA (PMID 37586242)
- [Air Pollutants results in increased abundance of the compound] which results in increased expression of ZNRF2P1 mRNA (PMID 37586242)
- [Air Pollutants results in increased abundance of the compound] which results in decreased expression of ZNRF3 mRNA (PMID 37586242)
- [Air Pollutants results in increased abundance of the compound analog] which results in increased expression of ZPR1 mRNA (PMID 38156290)
- [Air Pollutants results in increased abundance of the compound] which results in increased expression of ZPR1 mRNA (PMID 38156290)
- [Air Pollutants results in increased abundance of the compound] which results in increased expression of ZRANB2-AS1 mRNA (PMID 37586242)
- [Air Pollutants results in increased abundance of the compound analog] which results in increased expression of ZRSR2 mRNA (PMID 38156290)
- [Air Pollutants results in increased abundance of the compound] which results in increased expression of ZRSR2 mRNA (PMID 38156290)
- [Air Pollutants results in increased abundance of the compound] which results in decreased expression of ZSCAN16-AS1 mRNA (PMID 38156290)
- [Vehicle Emissions results in increased abundance of the compound] which results in increased expression of ZSCAN21 mRNA (PMID 36877189)
- [Air Pollutants results in increased abundance of the compound] which results in decreased expression of ZSCAN26 mRNA (PMID 37586242)
- [Air Pollutants results in increased abundance of the compound] which results in increased expression of ZSCAN29 mRNA (PMID 38156290)
- [Air Pollutants results in increased abundance of the compound analog] which results in decreased expression of ZSCAN31 mRNA (PMID 38156290)
- [Air Pollutants results in increased abundance of the compound] which results in decreased expression of ZSCAN31 mRNA (PMID 38156290)
- [[Gasoline co-treated with isobutyl alcohol] results in increased abundance of [the compound co-treated with Polycyclic Aromatic Hydrocarbons]] which results in decreased expression of ZSWIM1 mRNA (PMID 29432896)
- [[Vehicle Emissions results in increased abundance of the compound] which co-treated with Allergens] results in increased expression of ZSWIM4 mRNA (PMID 38851342)
- [Air Pollutants results in increased abundance of the compound] which results in decreased expression of ZSWIM6 mRNA (PMID 37586242)
- [Air Pollutants results in increased abundance of the compound] which results in increased expression of ZSWIM8 mRNA (PMID 37586242)
- [Air Pollutants results in increased abundance of the compound] which results in decreased expression of ZUP1 mRNA (PMID 37586242)
- [Air Pollutants results in increased abundance of the compound] which results in decreased expression of ZW10 mRNA (PMID 37586242)
- 2-methyl-2H-pyrazole-3-carboxylic acid (2-methyl-4-o-tolylazophenyl)amide inhibits the reaction [the compound results in decreased expression of ZWILCH mRNA] (PMID 28655636)
- [Air Pollutants results in increased abundance of the compound] which results in decreased expression of ZWILCH mRNA (PMID 37586242)
- [Air Pollutants results in increased abundance of the compound] which results in decreased expression of ZWINT mRNA (PMID 37586242)
- [Vehicle Emissions results in increased abundance of the compound] which results in increased expression of ZWINT mRNA (PMID 36877189)
- [Air Pollutants results in increased abundance of the compound] which results in decreased expression of ZXDA mRNA (PMID 37586242)
- [Air Pollutants results in increased abundance of the compound] which results in increased expression of ZXDA mRNA (PMID 38156290)
- [Air Pollutants results in increased abundance of the compound] which results in increased expression of ZXDB mRNA (PMID 38156290)
- [Air Pollutants results in increased abundance of the compound] which results in decreased expression of ZYG11B mRNA (PMID 37586242)
- [Air Pollutants results in increased abundance of the compound analog] which results in decreased expression of ZYX mRNA (PMID 38156290)
- [Air Pollutants results in increased abundance of the compound] which results in increased expression of ZYX mRNA (PMID 37586242)
- [[Gasoline co-treated with 1-Butanol] results in increased abundance of [the compound co-treated with Polycyclic Aromatic Hydrocarbons]] which results in increased expression of ZYX mRNA (PMID 29432896)
- [[Gasoline co-treated with isobutyl alcohol] results in increased abundance of [the compound co-treated with Polycyclic Aromatic Hydrocarbons]] which results in increased expression of ZYX mRNA (PMID 29432896)
- [Gasoline results in increased abundance of [the compound co-treated with Polycyclic Aromatic Hydrocarbons]] which results in increased expression of ZYX mRNA (PMID 29432896)
- [Air Pollutants results in increased abundance of the compound] which results in decreased expression of ZZZ3 mRNA (PMID 37586242)

Effects on cell and tissue processes:
- [Vehicle Emissions results in increased abundance of the compound] which results in increased 5-methylcytosine metabolic process, in Keratinocytes, Cell Line (PMID 31551408)
- [Vehicle Emissions results in increased abundance of the compound] which results in increased 5-methylcytosine metabolic process, in Foreskin, Epidermis, Keratinocytes, Cells, Cultured (PMID 31551408)
- [[Vehicle Emissions results in increased abundance of the compound] which results in increased 5-methylcytosine metabolic process] which results in increased abundance of 5-hydroxymethylcytosine, in Keratinocytes, Cell Line (PMID 31551408)
- [[Vehicle Emissions results in increased abundance of the compound] which results in increased 5-methylcytosine metabolic process] which results in increased abundance of 5-hydroxymethylcytosine, in Foreskin, Epidermis, Keratinocytes, Cells, Cultured (PMID 31551408)
- the compound results in increased actin filament reorganization, in Bronchi, Epithelial Cells, Cell Line (PMID 30048734)
- the compound affects action potential, in Pluripotent Stem Cells, Myocytes, Cardiac (PMID 30806761)
- the compound affects activation of cysteine-type endopeptidase activity, in Lung, Epithelial Cells, Cell Line (PMID 23201440)
- Acetylcysteine inhibits the reaction [the compound results in increased activation of protein kinase B activity], in A549 Cells (PMID 29329563)
- Acetylcysteine inhibits the reaction [the compound results in increased activation of protein kinase B activity], in Turbinates, Nasal Mucosa, Epithelial Cells, Cells, Cultured (PMID 32687961)
- IL6 protein promotes the reaction [the compound results in increased activation of protein kinase B activity], in A549 Cells (PMID 29329563)
- MK 2206 inhibits the reaction [the compound results in increased activation of protein kinase B activity], in Turbinates, Nasal Mucosa, Epithelial Cells, Cells, Cultured (PMID 32687961)
- the compound results in increased activation of protein kinase B activity, in A549 Cells (PMID 29329563)
- the compound results in increased activation of protein kinase B activity, in Synovial Membrane, Fibroblasts, Cells, Cultured (PMID 28495310)
- the compound results in increased activation of protein kinase B activity, in Turbinates, Nasal Mucosa, Epithelial Cells, Cells, Cultured (PMID 32687961)
- [the compound results in increased activation of protein kinase B activity] which results in increased chemical synthesis of Dinoprostone, in Synovial Membrane, Fibroblasts, Cells, Cultured (PMID 28495310)
- [the compound results in increased activation of protein kinase B activity] which results in increased expression of PTGS2 mRNA, in Synovial Membrane, Fibroblasts, Cells, Cultured (PMID 28495310)
- RELA protein promotes the reaction [the compound results in increased activation of protein kinase B activity], in U937 Cells, A549 Cells (PMID 29329563)
- Resveratrol inhibits the reaction [the compound results in increased activation of protein kinase B activity], in Synovial Membrane, Fibroblasts, Cells, Cultured (PMID 28495310)
- [Air Pollutants results in increased abundance of the compound] which results in decreased aerobic respiration, in Bronchi, Epithelial Cells, Cell Line, Mitochondria (PMID 30278417)
- [Air Pollutants results in increased abundance of the compound] which results in decreased aerobic respiration, in Bronchi, Epithelial Cells, Cells, Cultured, Mitochondria (PMID 30278417)
- Oleic Acid promotes the reaction [[Vehicle Emissions results in increased abundance of the compound] which results in decreased aerobic respiration], in Hep G2 Cells, Mitochondria (PMID 31340670)
- [Vehicle Emissions results in increased abundance of the compound] promotes the reaction [Oleic Acid results in decreased aerobic respiration], in Hep G2 Cells, Mitochondria (PMID 31340670)
- [[Vehicle Emissions results in increased abundance of the compound] which co-treated with Oleic Acid] results in decreased aerobic respiration, in Hep G2 Cells (PMID 31340670)
- [Vehicle Emissions results in increased abundance of the compound] which results in decreased aerobic respiration, in Hep G2 Cells, Mitochondria (PMID 31340670)
- the compound results in decreased alveolar lamellar body, in A549 Cells (PMID 31449845)
- [[APP protein co-treated with PSEN1 protein mutant form] results in increased susceptibility to [Vehicle Emissions results in increased abundance of the compound]] which results in increased amyloid fibril formation, in Hippocampus (PMID 33971107)
- [Peanut Oil results in increased abundance of the compound] which results in decreased angiogenesis, in Human Umbilical Vein Endothelial Cells (PMID 31026735)
- VEGFA protein inhibits the reaction [[Peanut Oil results in increased abundance of the compound] which results in decreased angiogenesis], in Human Umbilical Vein Endothelial Cells (PMID 31026735)
- 1L-6-hydroxymethyl-chiro-inositol 2(R)-2-O-methyl-3-O-octadecylcarbonate inhibits the reaction [TXN protein inhibits the reaction [the compound results in increased apoptotic process]], in Lung, Epithelial Cells, Cell Line, Tumor (PMID 16298680)
- 1L-6-hydroxymethyl-chiro-inositol 2(R)-2-O-methyl-3-O-octadecylcarbonate promotes the reaction [the compound results in increased apoptotic process], in Lung, Epithelial Cells, Cell Line, Tumor (PMID 16298680)
- 4-phenylbutyric acid inhibits the reaction [the compound results in increased apoptotic process], in Neurons, Cell Line, Tumor (PMID 36700298)
- Acetylcysteine inhibits the reaction [the compound results in increased apoptotic process], in Neurons, Cell Line, Tumor (PMID 28153600)
- ADRB2 protein inhibits the reaction [the compound results in increased apoptotic process], in Myocytes, Cardiac, Cell Line, Transformed (PMID 30986742)
- [Air Pollutants results in increased abundance of the compound] inhibits the reaction [Calcimycin results in increased apoptotic process], in Bronchi, Epithelial Cells, Cell Line (PMID 26419736)
- [Air Pollutants results in increased abundance of the compound] inhibits the reaction [Staurosporine results in increased apoptotic process], in Bronchi, Epithelial Cells, Cell Line (PMID 26419736)
- [[Air Pollutants results in increased abundance of the compound] which co-treated with N-(N-(3,5-difluorophenacetyl)alanyl)phenylglycine tert-butyl ester] results in increased apoptotic process, in THP-1 Cells, Foam Cells (PMID 39671242)
- [Air Pollutants results in increased abundance of the compound] which results in decreased apoptotic process, in Bronchi, Epithelial Cells, Cell Line, Transformed (PMID 38156290)
- [Air Pollutants results in increased abundance of the compound] which results in increased apoptotic process, in THP-1 Cells, Foam Cells (PMID 39671242)
- [[Air Pollutants results in increased abundance of the compound] which results in increased modulation by virus of host process] which results in increased apoptotic process, in A549 Cells (PMID 31669364)
- ARG2 protein affects the reaction [the compound results in increased apoptotic process], in Bronchi, Epithelial Cells, Cell Line (PMID 26989813)
- Butylated Hydroxyanisole inhibits the reaction [the compound results in increased apoptotic process], in Brain, Cell Line, Tumor (PMID 36007723)
- Deferiprone inhibits the reaction [[the compound results in increased abundance of Iron] inhibits the reaction [Calcimycin results in increased apoptotic process]], in Bronchi, Epithelial Cells, Cell Line (PMID 26419736)
- Glutathione inhibits the reaction [the compound results in increased apoptotic process], in Neurons, Cell Line, Tumor (PMID 28153600)
- Glutathione promotes the reaction [[Air Pollutants results in increased abundance of the compound] inhibits the reaction [Calcimycin results in increased apoptotic process]], in Bronchi, Epithelial Cells, Cell Line (PMID 26419736)
- manganese(III)-tetrakis(4-benzoic acid)porphyrin promotes the reaction [[Air Pollutants results in increased abundance of the compound] inhibits the reaction [Calcimycin results in increased apoptotic process]], in Bronchi, Epithelial Cells, Cell Line (PMID 26419736)
- necrostatin-1 inhibits the reaction [the compound results in increased apoptotic process], in Cornea, Epithelial Cells (PMID 35247514)
- NFE2L2 protein affects the reaction [[Air Pollutants results in increased abundance of the compound] inhibits the reaction [Calcimycin results in increased apoptotic process]], in Bronchi, Epithelial Cells, Cell Line (PMID 26419736)
- the compound affects apoptotic process, in Blood (PMID 28821289)
- the compound analog results in increased apoptotic process, in Lung, Epithelial Cells, Cell Line, Tumor (PMID 22331617)
- the compound analog results in increased apoptotic process, in A549 Cells (PMID 23943255)
- [the compound results in increased abundance of Iron] inhibits the reaction [Calcimycin results in increased apoptotic process], in Bronchi, Epithelial Cells, Cell Line (PMID 26419736)
- the compound results in increased apoptotic process, in Conjunctiva, Epithelial Cells, Cell Line (PMID 23722391)
- the compound results in increased apoptotic process, in Lung, Epithelial Cells, Cell Line, Tumor (PMID 16298680, 17680010, 22331617)
- the compound results in increased apoptotic process, in Neurons, Cell Line, Tumor (PMID 28153600, 36700298)
- the compound results in increased apoptotic process, in Keratinocytes, Cell Line, Transformed (PMID 28189646)
- the compound results in increased apoptotic process, in Lung, Cell Line, Tumor (PMID 28189646)
- the compound results in increased apoptotic process, in Human Umbilical Vein Endothelial Cells, Cells, Cultured (PMID 29108743)
- the compound results in increased apoptotic process, in Bronchi, Epithelial Cells, Cell Line (PMID 26989813, 32911023, 32996690)
- the compound results in increased apoptotic process, in Myocytes, Cardiac, Cell Line, Transformed (PMID 30986742)
- the compound results in increased apoptotic process, in Human Umbilical Vein Endothelial Cells (PMID 34678319)
- the compound results in increased apoptotic process, in Cornea, Epithelial Cells (PMID 35247514)
- the compound results in increased apoptotic process, in Hair Follicle, Cells, Cultured (PMID 33911773)
- the compound results in increased apoptotic process, in Brain, Cell Line, Tumor (PMID 36007723)
- the compound results in increased apoptotic process, in Human Umbilical Vein Endothelial Cells, Cell Line, Transformed (PMID 20554636)
- [the compound results in increased apoptotic process] which results in increased expression of ANXA5 protein, in Myocytes, Cardiac, Cell Line, Transformed (PMID 30986742)
- [Polystyrenes results in increased abundance of the compound] which results in increased apoptotic process, in A549 Cells (PMID 31756791)
- TXN protein inhibits the reaction [the compound results in increased apoptotic process], in Lung, Epithelial Cells, Cell Line, Tumor (PMID 16298680)
- [UBQLN1 protein results in decreased susceptibility to the compound] which results in decreased apoptotic process, in A549 Cells (PMID 28315615)
- [Vehicle Emissions results in increased abundance of the compound] which results in increased apoptotic process, in Bronchi, Epithelial Cells, Cell Line, Transformed (PMID 38156290)
- [[Air Pollutants results in increased abundance of [the compound co-treated with Nitrogen Dioxide]] which affects arginine metabolic process] which affects the abundance of Arginine, in Serum (PMID 35091019)
- [Air Pollutants results in increased abundance of the compound] which affects artery vasodilation involved in baroreceptor response to increased systemic arterial blood pressure, in Brachial Artery, Endothelial Cells (PMID 32410621)
- the compound affects asparagine metabolic process, in Plasma (PMID 33993003)
- [[Air Pollutants results in increased abundance of [the compound co-treated with Nitrogen Dioxide]] which affects aspartate metabolic process] which affects the abundance of Aspartic Acid, in Serum (PMID 35091019)
- the compound affects aspartate metabolic process, in Plasma (PMID 33993003)
- [Air Pollutants results in increased abundance of the compound] which results in decreased ATP biosynthetic process, in Bronchi, Epithelial Cells, Cell Line, Mitochondria (PMID 30278417)
- [Air Pollutants results in increased abundance of the compound] which results in decreased ATP biosynthetic process, in Bronchi, Epithelial Cells, Cells, Cultured, Mitochondria (PMID 30278417)
- [Air Pollutants results in increased abundance of the compound] which affects ATP metabolic process, in Olfactory Mucosa, Cells, Cultured (PMID 32487172)
- [[Air Pollutants results in increased abundance of the compound] which affects ATP metabolic process] which results in decreased abundance of Adenosine Triphosphate, in Olfactory Mucosa, Cells, Cultured (PMID 32487172)
- NFE2L2 protein inhibits the reaction [[the compound affects ATP metabolic process] which results in decreased abundance of Adenosine Triphosphate], in Cornea, Epithelial Cells, Cell Line (PMID 36786954)
- the compound affects ATP metabolic process, in Neurons, Cell Line, Tumor (PMID 34718062)
- the compound affects ATP metabolic process, in Cornea, Epithelial Cells, Cell Line (PMID 36786954)
- [the compound affects ATP metabolic process] which results in decreased abundance of Adenosine Triphosphate, in Neurons, Cell Line, Tumor (PMID 34718062)
- [the compound affects ATP metabolic process] which results in decreased abundance of Adenosine Triphosphate, in Cornea, Epithelial Cells, Cell Line (PMID 36786954)
- RELA protein affects the reaction [[the compound affects ATP metabolic process] which results in decreased abundance of Adenosine Triphosphate], in Cornea, Epithelial Cells, Cell Line (PMID 36786954)
- 4-phenylbutyric acid inhibits the reaction [the compound results in increased autophagy], in Neurons, Cell Line, Tumor (PMID 36700298)
- the compound results in increased autophagy, in Lung, Cell Line, Tumor (PMID 29913439)
- the compound results in increased autophagy, in Neurons, Cell Line, Tumor (PMID 36700298)
- the compound affects B cell homeostasis, in Fetal Blood (PMID 20678227)
- [[Air Pollutants results in increased abundance of [the compound co-treated with Nitrogen Dioxide]] which affects beta-alanine metabolic process] which affects the abundance of Carnosine, in Serum (PMID 35091019)
- [[Air Pollutants results in increased abundance of [the compound co-treated with Nitrogen Dioxide]] which affects beta-alanine metabolic process] which affects the abundance of Uracil, in Serum (PMID 35091019)
- Acetylcysteine inhibits the reaction [[Vehicle Emissions results in increased abundance of the compound] which results in increased beta-galactosidase activity], in Keratinocytes, Cell Line, Cytosol (PMID 31551408)
- Acetylcysteine inhibits the reaction [[Vehicle Emissions results in increased abundance of the compound] which results in increased beta-galactosidase activity], in Foreskin, Epidermis, Keratinocytes, Cells, Cultured, Cytosol (PMID 31551408)
- AHR protein affects the reaction [[Vehicle Emissions results in increased abundance of the compound] which results in increased beta-galactosidase activity], in Keratinocytes, Cell Line, Cytosol (PMID 31551408)
- AHR protein affects the reaction [[Vehicle Emissions results in increased abundance of the compound] which results in increased beta-galactosidase activity], in Foreskin, Epidermis, Keratinocytes, Cells, Cultured, Cytosol (PMID 31551408)
- [Air Pollutants results in increased abundance of the compound] which results in increased beta-galactosidase activity, in A549 Cells (PMID 25847963)
- [[Air Pollutants results in increased abundance of the compound] which results in increased cellular senescence] which results in increased beta-galactosidase activity, in A549 Cells (PMID 25847963)
- Fish Oils inhibits the reaction [[Vehicle Emissions results in increased abundance of the compound] which results in increased beta-galactosidase activity], in Keratinocytes, Cell Line (PMID 30669248)
- KDM2A protein affects the reaction [[Vehicle Emissions results in increased abundance of the compound] which results in increased beta-galactosidase activity], in Keratinocytes, Cell Line, Cytosol (PMID 31551408)
- KDM2A protein affects the reaction [[Vehicle Emissions results in increased abundance of the compound] which results in increased beta-galactosidase activity], in Foreskin, Epidermis, Keratinocytes, Cells, Cultured, Cytosol (PMID 31551408)
- TET1 protein affects the reaction [[Vehicle Emissions results in increased abundance of the compound] which results in increased beta-galactosidase activity], in Keratinocytes, Cell Line, Cytosol (PMID 31551408)
- TET1 protein affects the reaction [[Vehicle Emissions results in increased abundance of the compound] which results in increased beta-galactosidase activity], in Foreskin, Epidermis, Keratinocytes, Cells, Cultured, Cytosol (PMID 31551408)
- [Vehicle Emissions results in increased abundance of the compound] which results in increased beta-galactosidase activity, in Keratinocytes, Cell Line, Cytosol (PMID 31551408)
- [Vehicle Emissions results in increased abundance of the compound] which results in increased beta-galactosidase activity, in Foreskin, Epidermis, Keratinocytes, Cells, Cultured, Cytosol (PMID 31551408)
- [Vehicle Emissions results in increased abundance of the compound] which results in increased beta-galactosidase activity, in Keratinocytes, Cell Line (PMID 30669248)
- [Air Pollutants results in increased abundance of the compound] which results in decreased biosynthetic process of antibacterial peptides active against Gram-positive bacteria, in A549 Cells (PMID 25847963)
- [[Air Pollutants results in increased abundance of the compound] which results in decreased biosynthetic process of antibacterial peptides active against Gram-positive bacteria] which results in decreased expression of DEFB103B mRNA, in A549 Cells (PMID 25847963)
- [[Air Pollutants results in increased abundance of the compound] which results in decreased biosynthetic process of antibacterial peptides active against Gram-positive bacteria] which results in decreased expression of DEFB4A mRNA, in A549 Cells (PMID 25847963)
- [[Air Pollutants results in increased abundance of the compound] which results in decreased biosynthetic process of antibacterial peptides active against Gram-positive bacteria] which results in decreased secretion of DEFB103B protein, in A549 Cells (PMID 25847963)

Compound: Particulate Matter (MeSH D052638)
